1,2-dianteisopentadecanoyl-sn-glycerol 3-phosphate (cpd15681) in ModelSEED biochemistry

formula C33H64O8P, charge -1, mass 619.0

Formed in:
- fa4coa + 1-anteisopentadecanoyl-sn-glycerol 3-phosphate <=> CoA + H+ + 1,2-dianteisopentadecanoyl-sn-glycerol 3-phosphate (rxn10218, EC 2.3.1.51)
- ATP + 1,2-Dianteisopentadecanoyl-sn-glycerol <=> ADP + 1,2-dianteisopentadecanoyl-sn-glycerol 3-phosphate (rxn10257, EC 2.7.1.107)
Consumed in:
- CTP + 1,2-dianteisopentadecanoyl-sn-glycerol 3-phosphate <=> PPi + CDP-1,2-dianteisopentadecanoylglycerol (rxn10224, EC 2.7.7.41)
- H2O + 1,2-dianteisopentadecanoyl-sn-glycerol 3-phosphate <=> Phosphate + H+ + 1,2-Dianteisopentadecanoyl-sn-glycerol (rxn10242, EC 3.1.3.4)